prostaglandin D2 receptor 2
KEGG ortholog K06715
Symbol: PTGDR2, GPR44, CD294

## Functional classification
  KEGG Orthology (KO) > Brite Hierarchies > Protein families: signaling and cellular processes > G protein-coupled receptors
  KEGG Orthology (KO) > Brite Hierarchies > Protein families: signaling and cellular processes > CD molecules
  G protein-coupled receptors > Rhodopsin family > Lipid > Prostaglandin
  CD molecules > Proteins

## Genes in model organisms
  Homo sapiens (human): PTGDR2
  Mus musculus (house mouse): Ptgdr2
  Rattus norvegicus (rat): Ptgdr2
  Danio rerio (zebrafish): 103909118

## Cross-references
  GO: 0004956

## References
  Marchese A et al. Discovery of three novel orphan G-protein-coupled receptors. Genomics 56:12-21 (1999) doi:10.1006/geno.1998.5655
  Monneret G et al. Prostaglandin D2 is a potent chemoattractant for human eosinophils that acts via a novel DP receptor. Blood 98:1942-8 (2001) doi:10.1182/blood.V98.6.1942
